Regulator: CXCL1 (C-X-C motif chemokine ligand 1)
Species: Homo sapiens
Database: CollecTRI2
Regulator class: other regulator or complex
Content: signed links from curated resources and from text mining of abstracts (ExTRI2); counts in brackets are statements of an increase or a decrease

Activated targets (2):
- GLI2 (GLI family zinc finger 2): SIGNOR (2 up, 0 down); PMID 16885213
- GLI3 (GLI family zinc finger 3): SIGNOR (2 up, 0 down); PMID 16885213
